NADH-ubiquinone oxidoreductase chain 4
KEGG ortholog K03881
Symbol: ND4
EC: 7.1.1.2

Reactions catalysed:
- Ubiquinone + NADH + H+ + 4 H+ <=> Ubiquinol + NAD+ + 4 H+ (R11945)
- Ubiquinol + Acceptor <=> Ubiquinone + Reduced acceptor (R02166)

Pathways:
- Oxidative phosphorylation (map00190)
- Metabolic pathways (map01100)
- Thermogenesis (map04714)
- Retrograde endocannabinoid signaling (map04723)
- Alzheimer disease (map05010)
- Parkinson disease (map05012)
- Amyotrophic lateral sclerosis (map05014)
- Huntington disease (map05016)
- Prion disease (map05020)
- Pathways of neurodegeneration - multiple diseases (map05022)
- Chemical carcinogenesis - reactive oxygen species (map05208)
- Diabetic cardiomyopathy (map05415)

Modules:
- NADH:ubiquinone oxidoreductase, mitochondria (M00142)

Diseases:
- Leber hereditary optic atrophy (H00068)
- Mitochondrial complex I deficiency (H00473)
- Kearns-Sayre syndrome (H01355)
- Leber hereditary optic neuropathy and dystonia (H01365)

Functional classification:
- KEGG Orthology (KO) > Brite Hierarchies > Protein families: genetic information processing > Mitochondrial biogenesis
- Enzymes > 7. Translocases > 7.1  Catalysing the translocation of protons > 7.1.1  Linked to oxidoreductase reactions > 7.1.1.2  NADH:ubiquinone reductase (H+-translocating)
- Mitochondrial biogenesis > Mitochondrial DNA transcription, translation, and replication factors > Mitochondrial DNA-encoded proteins > Mitochondrial respiratory chain complex I

Genes in model organisms:
- Homo sapiens (human): MT-ND4
- Mus musculus (house mouse): mt-Nd4
- Drosophila melanogaster (fruit fly): ND4
- Caenorhabditis elegans (nematode): ND4
- Arabidopsis thaliana (thale cress): nad4
- Rattus norvegicus (rat): mt-Nd4
- Danio rerio (zebrafish): mt-nd4
- Oryza sativa japonica (Japanese rice): nad4

Cross-references:
- GO: 0008137
- TC: 3.D.1.6

References:
- Lertrit P et al. A new disease-related mutation for mitochondrial encephalopathy lactic acidosis and strokelike episodes (MELAS) syndrome affects the ND4 subunit of the respiratory complex I. Am J Hum Genet 51:457-68 (1992) PMID:1323207
